Organism: Homo sapiens
Source: HPMR, functional category of intercellular communication
Parent category: receptor

Members (9):
BOC, CDON, DCC, NEO1, RASSF8, UNC5A, UNC5B, UNC5C, UNC5D

Category: netrin